TSC22D4 (TSC22 domain family, member 4)
Signalling relations curated in SPIKE. Organism: Homo sapiens.

Interacts with: FRMD6 (IP) [PMID 16189514, 16713569]; CKS2 (IP) [PMID 16189514, 16713569]; PCBP1 (IP) [PMID 16713569]; ZMYND10 (IP) [PMID 16189514, 16713569]; CDC23 (IP) [PMID 16189514, 16713569]; CCDC33 (Y2H) [PMID 16189514, 17145710]; PIN1 (IP) [PMID 16189514, 16713569]; PSMA1 (IP) [PMID 16189514, 16713569]; NOC4L (Y2H) [PMID 16189514, 17145710]; MAD2L1 (IP) [PMID 16189514, 16713569]; NIF3L1 (IP) [PMID 16189514, 16713569]; ABLIM1 (IP) [PMID 16189514, 16713569]; SYT17 (Y2H) [PMID 16189514, 17145710]; MTHFS (IP) [PMID 16189514, 16713569]; RACK1 (IP) [PMID 16189514, 16713569]; PRNP (IP) [PMID 16713569]; CCNK (IP) [PMID 16189514, 16713569]; SACS (IP) [PMID 16713569]; AIFM1 (IP) [PMID 16713569]; CDK5R1 (IP) [PMID 16189514, 16713569]; LNX1 (IP) [PMID 16189514, 16713569]; NRBP1 (IP) [PMID 16189514, 16713569]; PIH1D1 (Y2H) [PMID 16189514, 17145710]; UBLCP1 (Y2H) [PMID 16189514, 17145710]; CCDC42 (Y2H) [PMID 16189514]
Interacts with: ZNF580 (IP) [PMID 16189514, 16713569]; TEX11 (IP) [PMID 16189514, 16713569]; FXR2 (IP) [PMID 16189514, 16713569]; GORASP2 (IP) [PMID 16189514, 16713569]; SAT1 (IP) [PMID 16189514, 16713569]